MIBiG BGC0001114: thailanstatin A

Organism: Burkholderia thailandensis (NCBI taxon 57975)
Biosynthetic class: NRPS, Type I; PKS
Locus: JX307851.1
Annotation: completeness complete, quality questionable.

Compounds
- thailanstatin A: C28H41NO9, 535.2781 Da; SMILES C[C@H](OC(C)=O)\C=C/C(=O)N[C@@H]1C[C@H](C)[C@H](C\C=C(/C)\C=C\[C@H]2O[C@H](CC(O)=O)C[C@@]3(CO3)[C@@H]2O)O[C@@H]1C; bioactivity: cytotoxic, inhibitor; database ids npatlas:NPA08640, pubchem:71665768

Assembly line
Module Unk01 on tstDEF (NRPS type1): adenylation selecting threonine

Genes, in cluster order
- AGN11877.1: putative transcriptional regulator. role: regulation
- AGN11878.1: putative alkyl hydroperoxide reductase subunit F. predicted role: biosynthetic, additional; domains Pyr_redox_2
- AGN11879.1: putative alkyl hydroperoxide reductase subunit C. predicted role: biosynthetic, additional
- tstA (AGN11896.1): tstA. role: scaffold biosynthesis
- tstC (AGN11880.1): tstC. role: scaffold biosynthesis; domain order FkbH - PP-binding - PKS_KS(Trans-AT-KS) - Trans-AT_docking - PKS_KR - PKS_PP - PKS_KS(Trans-AT-KS) - PP-binding - PKS_PP - Thioesterase - PKS_KS(Trans-AT-KS) - PKS_PP - Condensation_LCL
- tstDEF (AGN11881.1): tstDEF. role: scaffold biosynthesis; domain order Condensation_Starter - AMP-binding - PP-binding - PKS_KS(Trans-AT-KS) - Trans-AT_docking - PKS_DH2 - PKS_KR - cMT - PKS_PP - ACP - PKS_ER - PKS_KS(Trans-AT-KS) - PKS_DHt - PKS_DH2 - PS - PKS_KR - ACP - PP-binding - PKS_KS(Trans-AT-KS) - PKS_DHt - PKS_DH2 - PKS_KR - cMT - PP-binding - PKS_KS(Trans-AT-KS) - Trans-AT_docking
- tstGH (AGN11882.1): tstGH. role: scaffold biosynthesis; domain order PKS_DH - PKS_KR - PKS_PP - PKS_KS(Trans-AT-KS) - Trans-AT_docking - PKS_KR - PP-binding - PKS_KS(Trans-AT-KS) - Trans-AT_docking - ECH - ACP_beta - ACP_beta - PKS_KS(Trans-AT-KS) - Trans-AT_docking
- tstI (AGN11883.1): tstI. role: scaffold biosynthesis; domain order PKS_KR - PKS_PP - PKS_PP - PKS_KS(Trans-AT-KS) - Trans-AT_docking - PKS_DH2 - PS - PKS_PP - PKS_KS(Trans-AT-KS) - Trans-AT_docking
- tstJ (AGN11884.1): tstJ. role: scaffold biosynthesis; domain order PKS_AT
- tstK (AGN11885.1): tstK. role: precursor biosynthesis
- tstL (AGN11886.1): tstL. role: scaffold biosynthesis; domain order ECH
- tstM (AGN11887.1): tstM. role: scaffold biosynthesis; domain order PP-binding
- tstN (AGN11888.1): tstN. role: scaffold biosynthesis; domain order PKS_KS(Trans-AT-KS)
- tstO (AGN11889.1): tstO. role: scaffold biosynthesis; domain order PKS_AT
- tstB (AGN11890.1): tstB. role: scaffold biosynthesis; domain order PKS_AT
- tstR (AGN11891.1): tstR. role: tailoring; domains p450
- tstQ (AGN11892.1): tstQ. role: tailoring
- tstP (AGN11893.1): tstP. role: tailoring; domain order TauD
- AGN11894.1: TrpC indole-3-glycerol phosphate synthase
- AGN11895.1: ExoU type III effector protein

References: PMID 23517093